Cd81 (MGI:MGI:1096398)
GO-CAM causal activity model. Organism: Mus musculus.

Annotated activities:
- Cd81 acts causally upstream of or within regulation of cell motility (occurs in T cell) [genetic interaction: PMID 11673522]
- Cd81 has protein binding; input Igsf8; occurs in T cell [physical interaction: PMID 11673522]
- Cd81 has protein binding; input Igsf8 [physical interaction: PMID 11504738]